# Encenicline (USAN/INN)
KEGG drug D10626

Properties
Formula: C16H17ClN2OS
Exact mass: 320.0750
Mol weight: 320.84

Efficacy
Antipsychotic, Nootropic, Nicotinic acetylcholine receptor partial agonist

Targets
CHRNA7

Classification
Target-based classification of drugs > Ion channels > Ligand-gated ion channels > Acetylcholine (nicotinic) > CHRNA7

Comment
Treatment of cognitive disorders
Chemical structure group: DG01852

Cross-references
CAS: 550999-75-2
PubChem: 254741587
PDB-CCD: I33[PDBj]
